Organism: Neisseria meningitidis serogroup B (strain ATCC BAA-335 / MC58)

Member: Apolipoprotein N-acyltransferase, gene lnt (NMB0713), UniProt Q9K0A2, EC 2.3.1.269
  N-terminal S-1,2-diacyl-sn-glyceryl-L-cysteinyl-[lipoprotein] + a glycerophospholipid = N-acyl-S-1,2-diacyl-sn-glyceryl-L-cysteinyl-[lipoprotein] + a 2-acyl-sn-glycero-3-phospholipid + H(+) [RHEA:48228]
  Location: Cell inner membrane; Multi-pass membrane protein
  Function: Catalyzes the phospholipid dependent N-acylation of the N-terminal cysteine of apolipoprotein, the last step in lipoprotein maturation.
  Evidence for the pathway: by sequence model

Pathway: lipoprotein biosynthesis (N-acyl transfer) (protein modification) in Neisseria meningitidis serogroup B (strain ATCC BAA-335 / MC58).
